UDP-4-deoxy-4-formamido-beta-L-arabinose biosynthesis in Yersinia pseudotuberculosis serotype IB (strain PB1/+)

Class: Nucleotide-sugar biosynthesis

Sub-pathway: UDP-4-deoxy-4-formamido-beta-L-arabinose from UDP-alpha-D-glucuronate
Step 1 of 3: Bifunctional polymyxin resistance protein ArnA, gene arnA (YPTS_2403), UniProt B2K5L3, EC 2.1.2.13, 1.1.1.305
  UDP-alpha-D-glucuronate + NAD(+) = UDP-beta-L-threo-pentopyranos-4-ulose + CO2 + NADH [RHEA:24702]
  UDP-4-amino-4-deoxy-beta-L-arabinose + (6R)-10-formyltetrahydrofolate = UDP-4-deoxy-4-formamido-beta-L-arabinose + (6S)-5,6,7,8-tetrahydrofolate + H(+) [RHEA:24706]
  Function: Bifunctional enzyme that catalyzes the oxidative decarboxylation of UDP-glucuronic acid (UDP-GlcUA) to UDP-4-keto-arabinose (UDP-Ara4O) and the addition of a formyl group to UDP-4-amino-4-deoxy-L-arabinose (UDP-L-Ara4N) to form UDP-L-4-formamido-arabinose (UDP-L-Ara4FN). The modified arabinose is attached to lipid A and is required for resistance to polymyxin and cationic antimicrobial peptides.
  Evidence for the pathway: by sequence model
Step 2 of 3: UDP-4-amino-4-deoxy-L-arabinose--oxoglutarate aminotransferase, gene arnB (YPTS_2405), UniProt B2K5L5, EC 2.6.1.87
  UDP-4-amino-4-deoxy-beta-L-arabinose + 2-oxoglutarate = UDP-beta-L-threo-pentopyranos-4-ulose + L-glutamate [RHEA:24710]
  Cofactors: pyridoxal 5'-phosphate
  Evidence for the pathway: by sequence model
Step 3 of 3: Bifunctional polymyxin resistance protein ArnA, gene arnA (YPTS_2403), UniProt B2K5L3, EC 2.1.2.13, 1.1.1.305
  UDP-alpha-D-glucuronate + NAD(+) = UDP-beta-L-threo-pentopyranos-4-ulose + CO2 + NADH [RHEA:24702]
  UDP-4-amino-4-deoxy-beta-L-arabinose + (6R)-10-formyltetrahydrofolate = UDP-4-deoxy-4-formamido-beta-L-arabinose + (6S)-5,6,7,8-tetrahydrofolate + H(+) [RHEA:24706]
  Function: Bifunctional enzyme that catalyzes the oxidative decarboxylation of UDP-glucuronic acid (UDP-GlcUA) to UDP-4-keto-arabinose (UDP-Ara4O) and the addition of a formyl group to UDP-4-amino-4-deoxy-L-arabinose (UDP-L-Ara4N) to form UDP-L-4-formamido-arabinose (UDP-L-Ara4FN). The modified arabinose is attached to lipid A and is required for resistance to polymyxin and cationic antimicrobial peptides.
  Evidence for the pathway: by sequence model
